Organism: Homo sapiens
Source: DisGeNet, disease

Members (41):
1. ABCB1, ABCC1, ABCC2, ABCG2, AKT1, ATP7B, CASP8, CCNA1, CDKN2A, EGFR, HOXA5, HOXD10, HOXD11, IFNL3, IL1A, IL1RAP, ING1, ING3, KISS1, MAPK9, MERTK, MET, MGMT, NAMPT, NDRG1, NFE2L2, NOTCH1, NSDHL, PIK3CA, PTEN, PTGS2, SOD2, STAT3, TBCK, TNFRSF10B, TNNI3K, TP53, TSC2, VAMP7, WEE1, YAP1

Category: Squamous cell carcinoma of the head and neck